MNXR154406: reaction in the MetaNetX namespace

Reaction: 2-acyl-sn-glycerol 3-phosphate (MNXM1092528) + CoA (MNXM727276) = acetyl-CoA (MNXM1104266) + sn-glycerol 3-phosphate (MNXM66)
Not balanced or not checked.
Compounds:
- 2-acyl-sn-glycerol 3-phosphate (MNXM1092528; biggM:aglp2)
- CoA (MNXM727276; chebi:57287), C21H32N7O16P3S, charge -4, SMILES CC(C)(COP(=O)([O-])OP(=O)([O-])OC[C@H]1O[C@@H](N2C=NC3=C2N=CN=C3N)[C@H](O)[C@@H]1OP(=O)([O-])[O-])[C@@H](O)C(=O)NCCC(=O)NCCS
- acetyl-CoA (MNXM1104266; chebi:57288), C23H34N7O17P3S, charge -4, SMILES CC(=O)SCCNC(=O)CCNC(=O)[C@H](O)C(C)(C)COP(=O)([O-])OP(=O)([O-])OC[C@H]1O[C@@H](N2C=NC3=C2N=CN=C3N)[C@H](O)[C@@H]1OP(=O)([O-])[O-]
- sn-glycerol 3-phosphate (MNXM66; chebi:57597), C3H7O6P, charge -2, SMILES O=P([O-])([O-])OC[C@H](O)CO

The same reaction in each source database:
- BiGG ACTF: Coenzyme A + 2-acyl-sn-glycerol 3-phosphate = Acetyl-CoA + Glycerol 3-phosphate
